Novel function of the human oncogene Stil: Regulation of PC12 cell toxic susceptibility through the Shh pathway
A novel function of the human oncogene Stil: Regulation of PC12 cell toxic susceptibility through the Shh pathway. Lei Li, et al. Sci Rep. 2015;5:16513. PMC4637888, Figure 4

Normally, STIL binds SUFU and free GLI1 for downstream gene transcription. Inactivation of Smo receptors by cyclopamine inhibits the Shh pathway, but the downstream Gli1 signaling can be resumed by overexpression of STIL. Activation of Smo receptors by purmorphamine promotes Shh signaling, but the effect of purmorphamine can be diminished by down-regulation of STIL expression. In mature cells, the increase of Gli1 transcription inhibits the Caspase-3 activity and thereby prevents cell apoptosis. In proliferating cells, the increase of Gli1 signaling promotes cell proliferating but may also lose its inhibition to Caspase-3 or activates other signaling transduction pathways that increase the cell’s drug sensitivity.

Candidate Homo sapiens genes, from OCR of the figure and alias matching: CYC1, SHH, SMO, GLI1, SUFU, STIL
